Possible Homo sapiens genes, matched automatically to the figure's text: SCAP, ATF6, TRAF2, EIF2A, XBP1, ATF4, EBP, CALR, CANX, BCL2, AMFR, SEL1L, OS9, VCP

Caption: Pathways altered in chickens vaccinated with GII. The pathways are overlaid with the Molecule Activity Predictor (MAP) feature to recognize the unknown molecules. Green and red shapes represent down- and up-regulation. The orange and blue shapes represent predicted molecule activation and inhibition, respectively. (a) Unfolded Protein Response (UPR) pathway. (b) Leukocyte extravasation signaling
Paper: mRNA Profiling and Transcriptomics Analysis of Chickens Received Newcastle Disease Virus Genotype II and Genotype VII Vaccines. Putri Pandarangga, et al. Pathogens. 2024 Aug;13(8). PMC11357267, F3
Pathway figure: Pathways altered in chickens vaccinated with GII
